Relations of Homo sapiens RELCH in Comparative Toxicogenomics Database, through Pathway Commons
Gene-to-gene relations here were derived automatically, often by joining two papers through a shared chemical. They need not mean that one gene acts on the other.

RELCH has its state changed by AQP7 [PMID 11972053, 32406909]; AQP9 [PMID 11972053, 19341753, 32406909]; AS3MT [PMID 28537708, 32406909]; CTSL [PMID 23968587, 32406909]; GSTO1 [PMID 16930657, 32406909]; PNP [PMID 12928150, 19248796, 32406909]; SLCO1B1 [PMID 16479312, 32406909].
RELCH is affected by Arsenic [PMID 25304211, 32525701]; FR900359 [PMID 37730182]; Lactic Acid [PMID 30851411]; Resveratrol [PMID 23557933]; aflatoxin B1 [PMID 27153756]; aristolochic acid A [PMID 33212167]; arsenite(3-) [PMID 32406909]; atrazine [PMID 22378314]; caffeine [PMID 35688186]; coumarin [PMID 35688186]; disodium selenite [PMID 18175754]; gallic acid [PMID 34408198]; paracetamol [PMID 29067470]; sodium arsenite [PMID 33939924]; sunitinib [PMID 31533062]; valproic acid [PMID 23179753, 25979313].
RELCH is in a complex with CAPRIN1; G3BP1.